phytol degradation

Organisms with evidence: Homo sapiens, Saccharomyces cerevisiae
Source: MetaCyc

Identifier: PWY66-389
Pathway class: Alcohol Degradation
Expected taxonomic range: Opisthokonta; Mammalia
Key reactions: phytenoyl-CoA reductase

Reaction steps:
1. phytol + NAD+ => phytenal + NADH + H+ (EC 1.1.1.1; RXN66-478)
   enzyme: phytol dehydrogenase, gene not recorded
2. phytenal + NAD+ + H2O => phytenate + NADH + 2 H+ (EC 1.2.1.3; RXN66-479)
   enzyme: phytenal dehydrogenase [Homo sapiens], encoded by ALDH3A2 (P51648); located in peroxisomal membrane, endoplasmic reticulum
3. phytenate + ATP + coenzyme A => phytenoyl-CoA + AMP + diphosphate (EC 6.2.1.3; RXN66-480)
   enzyme: acyl-CoA synthetase [Saccharomyces cerevisiae], encoded by FAA2 (YER015W); located in peroxisomal membrane
4. phytenoyl-CoA + NADPH + H+ => phytanoyl-CoA + NADP+ (EC 1.3.1.38; RXN66-482)
   enzyme: phytenoyl-CoA reductase [Homo sapiens], encoded by PECR (PRO1004); located in peroxisome

Genes (3): ALDH3A2, FAA2, PECR
